Pathway: coenzyme A biosynthesis
Organism: Lachnoclostridium phytofermentans (strain ATCC 700394 / DSM 18823 / ISDg) (Clostridium phytofermentans)

Class: Cofactor biosynthesis

Sub-pathway: CoA from (R)-pantothenate
Step 1 of 5: Type III pantothenate kinase, gene coaX (Cphy_0424), UniProt A9KHE4, EC 2.7.1.33
  (R)-pantothenate + ATP = (R)-4'-phosphopantothenate + ADP + H(+) [RHEA:16373]
  Cofactors: NH4(+), K(+)
  Location: Cytoplasm
  Function: Catalyzes the phosphorylation of pantothenate (Pan), the first step in CoA biosynthesis.
  Evidence for the pathway: by sequence model
Step 4 of 5: Phosphopantetheine adenylyltransferase, gene coaD (Cphy_1322), UniProt A9KNU8, EC 2.7.7.3
  (R)-4'-phosphopantetheine + ATP + H(+) = 3'-dephospho-CoA + diphosphate [RHEA:19801]
  Cofactors: Mg(2+)
  Location: Cytoplasm
  Evidence for the pathway: by sequence model
